# Presynaptic active zone
Organism: Homo sapiens
Source: UniProt location, location

Members (8):
- BRSK1, BSN, DAO, EGFLAM, ERC2, PCLO, TPRG1L, UNC13A